KATNAL2 (katanin p60 subunit A-like 2)
Signalling relations curated in SPIKE. Organism: Homo sapiens.

- Interacts with: MCC (Y2H) [PMID 17145710]